SynGO synapse annotation of Gnb1
Organism: Mus musculus
Type: Gene Ontology causal activity model
Rationale: Figure 1a: experimental design; to determine the specificities of G-protein Gβγ subunits for the SNARE complex upon activation of α2a-Adrenergic Receptor (ADRA2A), authors used synaptosomes collected from the brains of wild-type, α2aAR KO, and FLAG-α2a-Adrenergic Receptor mice and co-IP of SNAP25 and Gβγ. Figure 2, 6: anti-SNAP25 pulldown yields Gβ1 (GNB1) and the relative amount thereof was affected by epinephrine stimulation to activate the α2a-Adrenergic Receptor.. Experimental description: result section: "To determine the specificities of Gβγ subunits for the SNARE complex upon activation of α2aAR, we used synaptosomes collected from the brains of wild-type (WT), α2aAR KO, and FLAG-α2aAR mice." M&M: "Epinephrine (catalog E4642), prazosin (catalog P7791), and propranolol (catalog P0884) were purchased from Sigma-Aldrich." "For immunoprecipitations, rabbit anti-SNAP25 (Sigma-Aldrich, S9684) and rabbit ChromePure IgG (Jackson Immunoresearch, 011-030-003) were used."
Gene products: Gnb1

Annotated activities:
1. activity of Gnb1 [PMID 34932372]
   occurs in: synapse [PMID 34932372]